zez (ZFIN:ZDB-GENE-070117-2480)
Organism: Danio rerio
Type: Gene Ontology causal activity model

Annotated activities:
- ZDB-GENE-070117-2480 acts causally upstream of or within ventricular system development [PMID 9007242]
- ZDB-GENE-070117-2480 acts causally upstream of or within central nervous system maturation [PMID 9007242]